Organism: Homo sapiens

Regulation collected from pathway and interaction resources:
EZH2 (Histone-lysine N-methyltransferase EZH2) represses transcription of [this gene product] [TransmiR; PMID 22264793, 22948084, 25341040, 25644061]
EMSY (BRCA2-interacting transcriptional repressor EMSY) represses transcription of [this gene product] [TransmiR; PMID 24582497, 25927669]
ETS1 (Protein C-ets-1) represses transcription of [this gene product] [TransmiR; PMID 24582497, 25927669]
BMI1 (Polycomb complex protein BMI-1) represses transcription of [this gene product] [TransmiR; PMID 25737447]
BMP2 (Bone morphogenetic protein 2) induces transcription of [this gene product] [TransmiR; PMID 19285018]
CEBPB (CCAAT/enhancer-binding protein beta) induces transcription of [this gene product] [TransmiR; PMID 25229239]
ELK1 (ETS domain-containing protein Elk-1) induces transcription of [this gene product] [TransmiR; PMID 26747707]
FOS (Protein c-Fos) induces transcription of [this gene product] [TransmiR; PMID 27926494]
GATA2 (Endothelial transcription factor GATA-2) induces transcription of [this gene product] [TransmiR; PMID 27926494]
HDAC3 (Histone deacetylase 3) represses transcription of [this gene product] [TransmiR; PMID 25644061]
JUN (Transcription factor Jun) induces transcription of [this gene product] [TransmiR; PMID 27926494]
KDM5B (Lysine-specific demethylase 5B) represses transcription of [this gene product] [TransmiR; PMID 25927669]
KLF4 (Krueppel-like factor 4) induces transcription of [this gene product] [TransmiR; PMID 27909734]
RUNX2 (Runt-related transcription factor 2) represses transcription of [this gene product] [TransmiR; PMID 23517179]
SMAD3 (SMAD family member 3) induces transcription of [this gene product] [TransmiR; PMID 25728779]
SOX4 (Transcription factor SOX-4) represses transcription of [this gene product] [TransmiR; PMID 25644061]
SUZ12 (Polycomb protein SUZ12) represses transcription of [this gene product] [TransmiR; PMID 22264793]
TNF (Tumor necrosis factor) induces transcription of [this gene product] [TransmiR; PMID 19949084]
YY1 (Transcriptional repressor protein YY1) represses transcription of [this gene product] [TransmiR; PMID 22264793]
ZBTB4 (Zinc finger and BTB domain-containing protein 4) represses transcription of [this gene product] [TransmiR; PMID 26734997]

Target: hsa-miR-31*
Identifier: MIMAT0004504